Mannan (cpd11685) in ModelSEED biochemistry

formula C18H32O16, charge 0, mass 504.0

Synonyms: Mannoglycan; a mannan

KEGG C00464; MetaCyc Mannans; BiGG mannan

Formed in:
- Dolichyl phosphate D-mannose <=> H+ + Dolichyl phosphate + Mannan (rxn09511)
- Mannan [inside] <=> Mannan [outside] (rxn09642)
- H+ [outside] + Mannan [outside] <=> H+ [inside] + Mannan [inside] (rxn12581)
- GDP-mannose <=> GDP + Mannan (rxn15089, EC 2.4.1.-)